MNXR203165: reaction in the MetaNetX namespace

Reaction: acetyl-CoA (MNXM1104266) + (21S)-21-acetyl-1-hydroxy-apo-melianone (MNXM1411694) = epi-neemfruitin B (MNXM1411696) + H(+) (MNXM1) + acetate (MNXM26) + CoA (MNXM727276)
Mass and charge balanced.

The same reaction in each source database:
- Rhea 80327: (21S)-21-acetyl-1-hydroxy-apo-melianone + acetyl-CoA = epi-neemfruitin B + acetate + CoA + H(+)
